Organism: Shigella flexneri serotype 5b (strain 8401)

Sub-pathway: 3-deoxy-D-manno-octulosonate from D-ribulose 5-phosphate
Step 2 of 3: 2-dehydro-3-deoxyphosphooctonate aldolase, gene kdsA (SFV_1229), UniProt Q0T5I0, EC 2.5.1.55
  D-arabinose 5-phosphate + phosphoenolpyruvate + H2O = 3-deoxy-alpha-D-manno-2-octulosonate-8-phosphate + phosphate [RHEA:14053]
  Location: Cytoplasm
  Evidence for the pathway: by sequence model

Pathway: 3-deoxy-D-manno-octulosonate biosynthesis (carbohydrate biosynthesis) in Shigella flexneri serotype 5b (strain 8401).
